Tetrahydrofolate interconversion in Salinispora arenicola (strain CNS-205)

Class: One-carbon metabolism

Member: Bifunctional protein FolD 1, gene folD1 (Sare_0067), UniProt A8LWI0, EC 1.5.1.5, 3.5.4.9
  (6R)-5,10-methylene-5,6,7,8-tetrahydrofolate + NADP(+) = (6R)-5,10-methenyltetrahydrofolate + NADPH [RHEA:22812]
  (6R)-5,10-methenyltetrahydrofolate + H2O = (6R)-10-formyltetrahydrofolate + H(+) [RHEA:23700]
  Evidence for the pathway: by sequence model
Member: Bifunctional protein FolD 2, gene folD2 (Sare_4175), UniProt A8M449, EC 1.5.1.5, 3.5.4.9
  (6R)-5,10-methylene-5,6,7,8-tetrahydrofolate + NADP(+) = (6R)-5,10-methenyltetrahydrofolate + NADPH [RHEA:22812]
  (6R)-5,10-methenyltetrahydrofolate + H2O = (6R)-10-formyltetrahydrofolate + H(+) [RHEA:23700]
  Function: Catalyzes the oxidation of 5,10-methylenetetrahydrofolate to 5,10-methenyltetrahydrofolate and then the hydrolysis of 5,10-methenyltetrahydrofolate to 10-formyltetrahydrofolate.
  Evidence for the pathway: by sequence model
Member: Serine hydroxymethyltransferase, gene glyA (Sare_2234), UniProt A8M1D3, EC 2.1.2.1
  (6R)-5,10-methylene-5,6,7,8-tetrahydrofolate + glycine + H2O = (6S)-5,6,7,8-tetrahydrofolate + L-serine [RHEA:15481]
  Cofactors: pyridoxal 5'-phosphate
  Location: Cytoplasm
  Evidence for the pathway: by sequence model
